Regulog: CadR-PbrR - Various betaproteobacteria
Species: Various betaproteobacteria
Database: RegPrecise 3
Biological process: Lead resistance; Cadmium resistance
Effector: Lead ion, (Pb2+); Cadmium, ion (Cd2+)
Regulator family: MerR
Regulator type: Transcription factor
Regulation mode: activator
Genomes: Dechloromonas aromatica RCB (3 genes); Thauera sp. MZ1T (2 genes); Chromobacterium violaceum ATCC 12472 (1 genes); Methylobacillus flagellatus KT (1 genes); Laribacter hongkongensis HLHK9 (1 genes)
Most common sites: ACTCTGTAGTGACTACGGATT, ACTCTGTAGCCACTCAAGGGT, ACCCTATAGTAGCTACAGGGT, ACCCTGTAGTGACTACAGGGT, ACCCTCTAGTAACTTGATGGT, ACCCTATAGTAGCTCCAGGGT

Regulated gene orthologs, most conserved first:
- cadA (Lead, cadmium, zinc and mercury transporting ATPase (EC 3.6.3.3)): 4 of 5 genomes (Daro_2631, Tmz1t_2390, CV1154, LHK_00449)
- lspA (Lipoprotein signal peptidase (EC 3.4.23.36)): 1 of 5 genomes (Daro_2630)
- czcD (Co/Zn/Cd efflux protein): 1 of 5 genomes (Mfla_0694)
